Sptbn2 (MGI:MGI:1313261)
GO-CAM causal activity model. Organism: Mus musculus.

Annotated activities:
- Sptbn2 acts causally upstream of or within multicellular organism growth [mutant phenotype: PMID 20231455]
- Sptbn2 acts causally upstream of or within cerebellar Purkinje cell layer morphogenesis [mutant phenotype: PMID 20231455]
- Sptbn2 acts causally upstream of or within synapse assembly [mutant phenotype: PMID 20231455]
- Sptbn2 acts causally upstream of or within adult behavior [mutant phenotype: PMID 20231455]
Other statements:
- Sptbn2 (located in apical plasma membrane) [direct assay: PMID 21705333]
- Sptbn2 (located in neuronal cell body) [direct assay: PMID 18796539]
- Sptbn2 (located in photoreceptor inner segment) [sequence orthology: PMID 23704327]
- Sptbn2 (located in plasma membrane) [sequence orthology: PMID 23704327]